Aflatoxin-M1-8,9-epoxide
KEGG compound C19594

## Properties
- Formula: C17H12O8
- Exact mass: 344.0532
- Mol weight: 344.27

## Reactions
- Aflatoxin M1 + Oxygen + NADPH + H+ <=> Aflatoxin-M1-8,9-epoxide + H2O + NADP+ (R09406, EC 1.14.14.1)

## Pathways
- Metabolism of xenobiotics by cytochrome P450 (map00980)

## Classification
- Lipids > PK  Polyketides > PK10 Aflatoxins and related substances

## Cross-references
- CAS: 161596-64-1
- PubChem: 124490265
- ChEBI: 78577 82584
